SOX18 (Homo sapiens): relations recorded in Comparative Toxicogenomics Database

SOX18 is affected by (+)-catechin [PMID 24763279]; 17beta-estradiol [PMID 20106945, 32145629]; 2,3,7,8-tetrachlorodibenzodioxine [PMID 29704546]; 5-aza-2'-deoxycytidine [PMID 23300844]; Aroclor 1254 [PMID 16934159]; Arsenic [PMID 16835338]; Arsenic Trioxide [PMID 15761015]; CH-223191 [PMID 29704546]; Mercury [PMID 16823088]; N(alpha)-methyl-L-tryptophan [PMID 31054353]; Resveratrol [PMID 23557933]; all-trans-retinoic acid [PMID 33167477]; benzo[a]pyrene [PMID 27901495]; bisphenol A [PMID 31601247]; cadmium atom [PMID 24376830]; cisplatin [PMID 23300844]; cyclosporin A [PMID 21632981]; dicrotophos [PMID 28302478]; hydrogen peroxide [PMID 15761015]; indometacin [PMID 16984733]; iron dichloride [PMID 35984750]; nickel dichloride [PMID 17312168]; permethrin [PMID 37047231]; reactive oxygen species [PMID 15761015]; temozolomide [PMID 31758290].
SOX18 is affected by thapsigargin [PMID 29453283]; triclosan [PMID 30510588]; tunicamycin [PMID 29453283]; urethane [PMID 28818685].